Reaction: Coenzyme A + Acetoacetyl-S-(D-pantetheine) 11-pivalate <-> Acetyl-CoA + Acetyl-S-(D-pantetheine) 11-pivalate (SABIO-RK)
MetaNetX Reaction: MNXR130095

Zoogloea ramigera: acetyl-CoA C-acetyltransferase (EC 2.3.1.9).
  Coenzyme A + Acetoacetyl-S-(D-pantetheine) 11-pivalate => Acetyl-CoA + Acetyl-S-(D-pantetheine) 11-pivalate; recombinant; pH 8.1; kcat/Km(Acetoacetyl-S-(D-pantetheine) 11-pivalate) 6.9e+06 M^-1 s^-1, kcat 469 s^-1, Km(Acetoacetyl-S-(D-pantetheine) 11-pivalate) 7.3e-05 M, Vmax 0.0108 mol s^-1 g^-1